Chorismate biosynthesis in Bacillus velezensis (strain DSM 23117 / BGSC 10A6 / LMG 26770 / FZB42) (Bacillus amyloliquefaciens subsp. plantarum)

Class: Metabolic intermediate biosynthesis

Sub-pathway: chorismate from D-erythrose 4-phosphate and phosphoenolpyruvate
Step 2 of 7: 3-dehydroquinate synthase, gene aroB (RBAM_020860), UniProt A7Z622, EC 4.2.3.4
  7-phospho-2-dehydro-3-deoxy-D-arabino-heptonate = 3-dehydroquinate + phosphate [RHEA:21968]
  Cofactors: Co(2+), Zn(2+), NAD(+)
  Location: Cytoplasm
  Function: Catalyzes the conversion of 3-deoxy-D-arabino-heptulosonate 7-phosphate (DAHP) to dehydroquinate (DHQ).
  Evidence for the pathway: by sequence model
Step 3 of 7: 3-dehydroquinate dehydratase, gene aroD (RBAM_008080), UniProt A7Z2G6, EC 4.2.1.10
  3-dehydroquinate = 3-dehydroshikimate + H2O [RHEA:21096]
  Function: Involved in the third step of the chorismate pathway, which leads to the biosynthesis of aromatic amino acids. Catalyzes the cis-dehydration of 3-dehydroquinate (DHQ) and introduces the first double bond of the aromatic ring to yield 3-dehydroshikimate.
  Evidence for the pathway: by sequence model
Step 6 of 7: 3-phosphoshikimate 1-carboxyvinyltransferase, gene aroA (RBAM_020760), UniProt A7Z612, EC 2.5.1.19
  3-phosphoshikimate + phosphoenolpyruvate => 5-O-(1-carboxyvinyl)-3-phosphoshikimate + phosphate [RHEA:21256]
  Location: Cytoplasm
  Evidence for the pathway: by sequence model
Step 7 of 7: Chorismate synthase, gene aroC (RBAM_020870), UniProt A7Z623, EC 4.2.3.5
  5-O-(1-carboxyvinyl)-3-phosphoshikimate = chorismate + phosphate [RHEA:21020]
  Cofactors: FMNH2
  Function: Catalyzes the anti-1,4-elimination of the C-3 phosphate and the C-6 proR hydrogen from 5-enolpyruvylshikimate-3-phosphate (EPSP) to yield chorismate, which is the branch point compound that serves as the starting substrate for the three terminal pathways of aromatic amino acid biosynthesis. This reaction introduces a second double bond into the aromatic ring system.
  Evidence for the pathway: by sequence model
